Pyruvate fermentation to lactate in Staphylococcus aureus (strain bovine RF122 / ET3-1)

Class: Fermentation

Sub-pathway: (S)-lactate from pyruvate
Step 1 of 1: L-lactate dehydrogenase 1, gene ldh1 (SAB0180), UniProt Q2YV38, EC 1.1.1.27
  (S)-lactate + NAD(+) = pyruvate + NADH + H(+) [RHEA:23444]
  Location: Cytoplasm
  Evidence for the pathway: by sequence model
Step 1 of 1: L-lactate dehydrogenase 2, gene ldh2 (SAB2475c), UniProt Q2YWF6, EC 1.1.1.27
  (S)-lactate + NAD(+) = pyruvate + NADH + H(+) [RHEA:23444]
  Location: Cytoplasm
  Function: Catalyzes the conversion of lactate to pyruvate (Potential). Contributes to S.aureus growth during nitrosative stress in both aerobically and anaerobically cultured cells, despite playing a secondary role in this resistance mechanism (By similarity).
  Evidence for the pathway: by sequence model
